Organism: Homo sapiens
Source: CollecTRI2
Regulator class: DNA-binding transcription factor
Content: signed links from curated resources and from text mining of abstracts (ExTRI2); counts in brackets are statements of an increase or a decrease

Activated targets (26):
- ETS2 (ETS proto-oncogene 2, transcription factor): ExTRI2, NTNU Curated (2 up, 0 down); PMID 22355284
- ALK (ALK receptor tyrosine kinase): ExTRI2; PMID 22355284
- PHLDA1 (pleckstrin homology like domain family A member 1): ExTRI2, NTNU Curated (2 up, 0 down); PMID 22355284
- KDM5C (lysine demethylase 5C): ExTRI2, TRRUST, GOA (2 up, 2 down); PMID 23246292, 31691806
- IGF1 (insulin like growth factor 1): ExTRI2, NTNU Curated (2 up, 0 down); PMID 22355284
- GLP2R (glucagon like peptide 2 receptor): ExTRI2; PMID 29953253
- MEIS1 (Meis homeobox 1): ExTRI2, NTNU Curated (2 up, 0 down); PMID 22355284
- GAST (gastrin): ExTRI2 (2 up, 0 down); PMID 23940571, 22387004
- PLPP1 (phospholipid phosphatase 1): ExTRI2, NTNU Curated (2 up, 0 down); PMID 22355284
- SLC12A5 (solute carrier family 12 member 5): ExTRI2; PMID 22355284
- NAPB (NSF attachment protein beta): ExTRI2; PMID 22355284
- ACKR3 (atypical chemokine receptor 3): ExTRI2, NTNU Curated (2 up, 0 down); PMID 22355284
- GCG (glucagon): ExTRI2, NTNU Curated (4 up, 1 down); PMID 21824254, 32149367, 22387004, 29953253, 16122727
- GNLY (granulysin): ExTRI2; PMID 15223905
- IRX2 (iroquois homeobox 2): ExTRI2; PMID 26633894
- TNF (tumor necrosis factor): ExTRI2; PMID 8610424
- SHH (sonic hedgehog signaling molecule): ExTRI2 (4 up, 0 down); PMID 24968361
- EGR1 (early growth response 1): ExTRI2, NTNU Curated (2 up, 0 down); PMID 22355284
- SCT (secretin): ExTRI2 (2 up, 0 down); PMID 22387004, 29953253
- GHRL (ghrelin and obestatin prepropeptide): ExTRI2; PMID 16122727
- CALB1 (calbindin 1): ExTRI2; PMID 28627419
- TGFB3 (transforming growth factor beta 3): ExTRI2, NTNU Curated (2 up, 0 down); PMID 22355284
- PAX6 (paired box 6): ExTRI2 (2 up, 0 down); PMID 26633894
- LGI1 (leucine rich glioma inactivated 1): ExTRI2; PMID 22355284, 24452264
- LMO3 (LIM domain only 3): ExTRI2, NTNU Curated (2 up, 0 down); PMID 22355284
- CCK (cholecystokinin): ExTRI2 (2 up, 0 down); PMID 22387004, 29953253

Repressed targets (19):
- BDNF (brain derived neurotrophic factor): ExTRI2; PMID 31691806
- CDKN1C (cyclin dependent kinase inhibitor 1C): ExTRI2 (0 up, 3 down); PMID 23968833
- EBF3 (EBF transcription factor 3): ExTRI2, TFactS, SIGNOR, NTNU Curated (0 up, 8 down); PMID 19627984, 22355284, 18799476, 28017372, 24452264
- HHEX (hematopoietically expressed homeobox): ExTRI2 (0 up, 2 down); PMID 26633894
- HMGN3 (high mobility group nucleosomal binding domain 3): ExTRI2, NTNU Curated (0 up, 2 down); PMID 22355284
- INS (insulin): ExTRI2 (1 up, 2 down); PMID 26633894, 26856418, 37008919
- ISL1 (ISL LIM homeobox 1): ExTRI2; PMID 26633894
- LMO1 (LIM domain only 1): ExTRI2, TRRUST, TFactS, GOA, NTNU Curated (0 up, 7 down); PMID 23771350, 22194193, 22355284, 18799476, 24122442
- NKX2-2 (NK2 homeobox 2): ExTRI2; PMID 26633894
- OLIG2 (oligodendrocyte transcription factor 2): ExTRI2; PMID 30659230
- PAX4 (paired box 4): ExTRI2, TRRUST, GOA, NTNU Curated (0 up, 5 down); PMID 23771350, 15930104, 26633894, 16650978, 34409981
- PCSK1 (proprotein convertase subtilisin/kexin type 1): ExTRI2; PMID 26633894
- PCSK2 (proprotein convertase subtilisin/kexin type 2): ExTRI2; PMID 26633894
- RASGEF1B (RasGEF domain family member 1B): ExTRI2, NTNU Curated (0 up, 2 down); PMID 22355284
- SCN2A (sodium voltage-gated channel alpha subunit 2): ExTRI2; PMID 31691806
- SHOX2 (SHOX homeobox 2): ExTRI2, TRRUST, TFactS, GOA (0 up, 4 down); PMID 23771350, 22194193, 18799476, 24452264
- SLIT2 (slit guidance ligand 2): ExTRI2, NTNU Curated (0 up, 2 down); PMID 22355284
- SST (somatostatin): ExTRI2 (0 up, 3 down); PMID 29953253, 21856296, 22387004
- SYN1 (synapsin I): ExTRI2; PMID 31691806

Targets with no sign in the literature, given a positive sign by the database's default rules (3):
- CDKN2A (cyclin dependent kinase inhibitor 2A): ExTRI2; PMID 36207141
- INSM1 (INSM transcriptional repressor 1): ExTRI2; PMID 16511571
- TWIST1 (twist family bHLH transcription factor 1): ExTRI2; PMID 27798109

Regulator: ARX (aristaless related homeobox)
